2-oxo-3-(phosphooxy)propyl 7-methyl-3-oxooctanoate (cpd36004) in ModelSEED biochemistry

formula C12H19O8P, charge -2, mass 322.251; SMILES CC(C)CCCC(=O)CC(=O)OCC(=O)COP(=O)([O-])[O-]; InChIKey BLMGYJCDNLTUKV-UHFFFAOYSA-L

MetaCyc CPD-19933

Formed in:
- Glycerone-phosphate + 7-methyl-3-oxooctanoyl-ACP <=> ACP + 2-oxo-3-(phosphooxy)propyl 7-methyl-3-oxooctanoate (rxn43711)
- Glycerone-phosphate + a 7-methyl-3-oxooctanoyl-[acp] <=> ACP + 2-oxo-3-(phosphooxy)propyl 7-methyl-3-oxooctanoate (rxn58083)
Consumed in:
- H2O + 2-oxo-3-(phosphooxy)propyl 7-methyl-3-oxooctanoate => Phosphate + 3-hydroxy-2-oxopropyl 7-methyl-3-oxooctanoate (rxn44487)